SynGO synapse annotation of Kctd12b
Organism: Mus musculus
Type: Gene Ontology causal activity model
Rationale: Figure 1: identification of KCTD8, KCTD12, KCTD12B and KCTD16 as subunits of native GABAB receptors by AP+ MS of both GABAB1 and GABAB2 receptors. No KCTD-specific peptides were detected in affinity purifications with anti-GABAB1 and anti-GABAB2 from brains of GABAB1 and GABAB2 knockout mice, respectively. Co-assembly of the identified KCTD proteins with native GABAB receptors was further corroborated by reverse affinity purifications (Supplementary Fig. 3C + 6), western blot analysis of native gel separations of brain membrane fractions (Fig. 1C) and affinity purifications of membrane fractions of HEK293 cells expressing various combinations of differentially tagged GABAB1, GABAB2 and KCTD12 proteins (Supplementary Fig. 7a) Figure 3a: current traces recorded in whole oocytes from heteromeric Kir3.1/3.2 channels in response to 60-s applications of GABA to GABAB receptors assembled from GABAB1 and GABAB2 (GABAB) either alone or in combination with KCTD proteins (GABAB1KCTDx). The responses of GABAB1 KCTD12B receptors showed pronounced desensitization. Figure 4a-b: Experiments in CHO cells co-expressing GABAB, Kir3.1/3.2 channels and the different KCTD proteins. GABAB-activated Kir3 currents elicited by 25-s applications of baclofen closely recapitulated the pronounced differences in kinetics and extent of desensitization seen in oocytes. Figure 4d: the KCTD effects were examined in cultured hippocampal neurons. On transfection with the four KCTD proteins, a significant increase in steady-state desensitization was obtained with KCTDs 12 and 12b only. Moreover, KCTDs 12 and 12b also induced a significant decrease in the 20-80% rise time Taken together, the KCTD proteins endow GABAB receptors with subtype-specific properties of their G-protein signalling, regulating the the activity of voltage-gated calcium and inward-rectifier potassium channels. Taken together, the paper demonstrates that KCTD proteins endow GABAB receptors with subtype-specific properties of their G-protein signalling, regulating the the activity of voltage-gated calcium and inward-rectifier potassium channels. As KCTD12B, GABAB receptors, Kir3 channels and CaV channels all localize to the presynaptic membrane, the GO-term "G protein-coupled neurotransmitter receptor activity involved in regulation of presynaptic membrane potential" was selected.. Experimental description: "To test whether co-assembled KCTD proteins alter the functional properties of GABAB receptors, GABAB(1,2) or GABAB(1,2)-KCTD heteromultimers were co-expressed in Xenopus oocytes or Chinese hamster ovary (CHO) cells together with the Gbc-regulated effector ion channels Kir3 or Cav2.1/Cav2.2 (corresponding to P/Q-type and N-type channels)." "Finally, the KCTD effects were examined in cultured hippocampal neurons, which show robust Kir3-mediated GABAB responses18 and express KCTD proteins 8, 12 and 16 (Supplementary Fig. 11)." Genebank accession number: XP_001065910. (primary sequence in Supplementary Fig. 4)
Gene products: Kctd12b

Annotated activities:
1. G protein-coupled neurotransmitter receptor activity, enabled by Kctd12b [cell-based assay, direct assay, electrophysiology assay, over expression analysis: PMID 20400944]
   occurs in: GABA-ergic synapse (part of hippocampal formation) [PMID 20400944]